ABCB1-PPP2R3C-TFPI2 complex
Homo sapiens, CORUM

Functions: regulation of protein phosphorylation
Cell line: HEK293 cells
Purification: coimmunoprecipitation
Reference: PMID 24333728

Subunits (3):
- ABCB1 (ATP binding cassette subfamily B member 1): ATP-dependent translocase ABCB1
- PPP2R3C (protein phosphatase 2 regulatory subunit B''gamma): Serine/threonine-protein phosphatase 2A regulatory subunit B'' subunit gamma
- TFPI2 (tissue factor pathway inhibitor 2): Tissue factor pathway inhibitor 2
